Ortholog: DnaJ homolog subfamily C member 15
KEGG ortholog K09535
Symbol: DNAJC15

Functional classification
- KEGG Orthology (KO) > Brite Hierarchies > Protein families: genetic information processing > Chaperones and folding catalysts
- Chaperones and folding catalysts > Heat shock proteins > HSP40 / DNAJ

Genes in model organisms
- Homo sapiens (human): DNAJC15
- Mus musculus (house mouse): Dnajc15
- Rattus norvegicus (rat): Dnajc15
- Danio rerio (zebrafish): dnajc15

References
- Schusdziarra C et al. Methylation-controlled J-protein MCJ acts in the import of proteins into human mitochondria. Hum Mol Genet 22:1348-57 (2013) doi:10.1093/hmg/dds541
- Kyuno J et al. A functional screen for genes involved in Xenopus pronephros development. Mech Dev 125:571-86 (2008) doi:10.1016/j.mod.2008.03.001
